Inflammasomes in the three stages of HSCT Mobilization
Inflammasomes: potential therapeutic targets in hematopoietic stem cell transplantation. Jieya Luo, et al. Cell Commun Signal. 2024;22(NA). PMC11657697, F2

Role of inflammasomes in the three stages of HSCT Mobilization. A In the initiation phase, mobilizing agents stimulate the transmembrane protein pannexin-1 in innate immune cells, leading to the release of eATP. eATP subsequently binds to P2X ion channels (P2X1, P2X4, P2X7), causing an influx of K+ and an efflux of Ca2+, which triggers the activation of inflammasomes and caspase-1. This process also results in the release of various DAMPs, such as IL-1β, IL-18, HMGB1, and S100A9 through GSDMD, thereby creating a positive feedback loop that amplifies inflammation. B During the amplification phase, DAMPs modulate the MBL/MASPs pathway and the alternative complement pathway, triggering the activation of the ComC and CoaC. This results in the production of C3a, C5a, desArgC5a, and the C5b-C9 complex. At this stage, eATP is converted into adenosine by CD39 and CD73, which inhibits mobilization by upregulating HO-1 and iNOS. Pathways promoting mobilization are indicated by red arrows, while the inhibitory pathways associated with adenosine are marked by blue arrows. C In the effector phase, C5a initiates NLRP3 activation in HSPCs, further escalating the inflammatory response. Additionally, these complement molecules enhance granulocyte degranulation, leading to the secretion of hydrolases that weaken the CXCR4-SDF-1 and VLA-4-VCAM-1 axis. S1P is released by the MAC to chemotax HSPCs into peripheral blood vessels. Moreover, lipid rafts are stimulated by increased membrane assembly via the Nox2/ROS/NLRP3 pathway. This process facilitates the integration of CXCR4 and VLA-4 on the plasma membrane, enhancing HSPCs’ sensitivity to environmental signals, thereby promoting their mobilization, homing, and engraftment

Possible Homo sapiens genes, matched automatically to the figure's text: S100A9, GSDMD, HMGB1, VCAM1, CXCR4
